PHB-ANX2-CD36 complex
Organism: Mus musculus
Source: CORUM 5.0

Subunits:
- Anxa2
- Cd36
- Phb1